Organism: Haemophilus influenzae (strain ATCC 51907 / DSM 11121 / KW20 / Rd)

Sub-pathway: L-tryptophan from chorismate
Step 1 of 5: Putative anthranilate synthase component II, gene HI_1171, UniProt P44339, EC 4.1.3.27
  chorismate + L-glutamine = anthranilate + pyruvate + L-glutamate + H(+) [RHEA:21732]
Step 1 of 5: Anthranilate synthase component 1, gene trpE (HI_1387), UniProt P43761, EC 4.1.3.27
  chorismate + L-glutamine = anthranilate + pyruvate + L-glutamate + H(+) [RHEA:21732]
  Cofactors: Mg(2+)
  Regulation: Feedback inhibited by tryptophan.
  Function: Part of a heterotetrameric complex that catalyzes the two-step biosynthesis of anthranilate, an intermediate in the biosynthesis of L-tryptophan. In the first step, the glutamine-binding beta subunit (TrpG) of anthranilate synthase (AS) provides the glutamine amidotransferase activity which generates ammonia as a substrate that, along with chorismate, is used in the second step, catalyzed by the large alpha subunit of AS (TrpE) to produce anthranilate. In the absence of TrpG, TrpE can synthesize anthranilate directly from chorismate and high concentrations of ammonia (By similarity).
Step 1 of 5: Anthranilate synthase component 2, gene trpG (HI_1388), UniProt P71381, EC 4.1.3.27
  chorismate + L-glutamine = anthranilate + pyruvate + L-glutamate + H(+) [RHEA:21732]
Step 2 of 5: Anthranilate phosphoribosyltransferase, gene trpD (HI_1389), UniProt P43858, EC 2.4.2.18
  N-(5-phospho-beta-D-ribosyl)anthranilate + diphosphate = 5-phospho-alpha-D-ribose 1-diphosphate + anthranilate [RHEA:11768]
  Cofactors: Mg(2+)
  Function: Catalyzes the transfer of the phosphoribosyl group of 5-phosphorylribose-1-pyrophosphate (PRPP) to anthranilate to yield N-(5'-phosphoribosyl)-anthranilate (PRA).
  Evidence for the pathway: by sequence model
Step 3 of 5: Tryptophan biosynthesis protein TrpCF, gene trpC (HI_1389.1), UniProt P46451, EC 4.1.1.48, 5.3.1.24
  N-(5-phospho-beta-D-ribosyl)anthranilate = 1-(2-carboxyphenylamino)-1-deoxy-D-ribulose 5-phosphate [RHEA:21540]
  1-(2-carboxyphenylamino)-1-deoxy-D-ribulose 5-phosphate + H(+) = (1S,2R)-1-C-(indol-3-yl)glycerol 3-phosphate + CO2 + H2O [RHEA:23476]
  Function: Bifunctional enzyme that catalyzes two sequential steps of tryptophan biosynthetic pathway. The first reaction is catalyzed by the isomerase, coded by the TrpF domain; the second reaction is catalyzed by the synthase, coded by the TrpC domain (By similarity).
Step 4 of 5: Tryptophan biosynthesis protein TrpCF, gene trpC (HI_1389.1), UniProt P46451, EC 4.1.1.48, 5.3.1.24
  N-(5-phospho-beta-D-ribosyl)anthranilate = 1-(2-carboxyphenylamino)-1-deoxy-D-ribulose 5-phosphate [RHEA:21540]
  1-(2-carboxyphenylamino)-1-deoxy-D-ribulose 5-phosphate + H(+) = (1S,2R)-1-C-(indol-3-yl)glycerol 3-phosphate + CO2 + H2O [RHEA:23476]
  Function: Bifunctional enzyme that catalyzes two sequential steps of tryptophan biosynthetic pathway. The first reaction is catalyzed by the isomerase, coded by the TrpF domain; the second reaction is catalyzed by the synthase, coded by the TrpC domain (By similarity).
Step 5 of 5: Tryptophan synthase alpha chain, gene trpA (HI_1432), UniProt P43759, EC 4.2.1.20
  (1S,2R)-1-C-(indol-3-yl)glycerol 3-phosphate + L-serine = D-glyceraldehyde 3-phosphate + L-tryptophan + H2O [RHEA:10532]
  Function: The alpha subunit is responsible for the aldol cleavage of indoleglycerol phosphate to indole and glyceraldehyde 3-phosphate.
  Evidence for the pathway: by sequence model
Step 5 of 5: Tryptophan synthase beta chain, gene trpB (HI_1431), UniProt P43760, EC 4.2.1.20
  (1S,2R)-1-C-(indol-3-yl)glycerol 3-phosphate + L-serine = D-glyceraldehyde 3-phosphate + L-tryptophan + H2O [RHEA:10532]
  Cofactors: pyridoxal 5'-phosphate
  Function: The beta subunit is responsible for the synthesis of L-tryptophan from indole and L-serine.

Pathway: L-tryptophan biosynthesis (amino-acid biosynthesis) in Haemophilus influenzae (strain ATCC 51907 / DSM 11121 / KW20 / Rd).
